Pathway figure: Pathview: an R/Bioconductor package for pathway-based data integration and visualization
Paper: Pathview: an R/Bioconductor package for pathway-based data integration and visualization. Weijun Luo, et al. Bioinformatics. 2013 Jul 15;29(14):1830-1831. PMC3702256, Fig. 1
Possible Homo sapiens genes, matched automatically to the figure's text: SMC3, TTK, TP53, ATM, SKP2, MCM2, CDC45

Caption: Example Pathview graphs: (a) Graphviz view on a canonical signaling pathway (hsa04110 Cell cycle) with gene data only, (b) KEGG view on a metabolic pathway (hsa00640 Propanoate metabolism) with both discrete gene data and continuous metabolite data integrated. The same graphs at a higher resolution or with a different color scheme are shown in Supplementary Figures S3 and S4
